pre-alpha-onocerin synthase
EC 5.4.99.65
Class: Isomerases > Intramolecular transferases > Transferring other groups
Systematic name: (3S,22S)-2,3:22,23-diepoxy-2,3,22,23-tetrahydrosqualene mutase (cyclizing, pre-alpha-onocerin-forming)
Also called: LCC

Reaction
- (3S,22S)-2,3:22,23-diepoxy-2,3,22,23-tetrahydrosqualene = pre-alpha-onocerin

Reactions in KEGG
- (3S,22S)-2,3:22,23-Diepoxy-2,3,22,23-tetrahydrosqualene <=> Pre-alpha-onocerin (R11867)

Substrates
- (3S,22S)-2,3:22,23-diepoxy-2,3,22,23-tetrahydrosqualene

Products
- pre-alpha-onocerin

Comment
- Isolated from the plant Lycopodium clavatum. The enzyme does not act on (3S)-2,3-epoxy-2,3-dihydrosqualene and does not form any alpha-onocerin.

Orthologs
- pre-alpha-onocerin synthase (LCC, K22964)

History
- EC 5.4.99.65 created 2017

References
- Araki T et al. Onocerin Biosynthesis Requires Two Highly Dedicated Triterpene Cyclases in a Fern Lycopodium clavatum. Chembiochem 17:288-90 (2016) PMID:26663356
